MNXR205608: reaction in the MetaNetX namespace

Reaction: UDP + rac-5,6-epoxy-retinoyl-beta-D-glucuronide = UDP-alpha-D-glucuronate + Rac-5,6-epoxy-retinoate
Mass and charge balanced.
Compounds:
- UDP (MNXM1102128; chebi:58223), C9H11N2O12P2, charge -3, SMILES O=C1C=CN([C@@H]2O[C@H](COP(=O)([O-])OP(=O)([O-])[O-])[C@@H](O)[C@H]2O)C(=O)N1
- rac-5,6-epoxy-retinoyl-beta-D-glucuronide (MNXM1560332; vmhM:CE2958), C26H35O9, charge -1, SMILES CC(C=CC12OC1(C)CCCC2(C)C)=CC=CC(C)=CC(=O)OC1OC(C(=O)[O-])C(O)C(O)C1O
- UDP-alpha-D-glucuronate (MNXM1104890; chebi:58052), C15H19N2O18P2, charge -3, SMILES O=C1C=CN([C@@H]2O[C@H](COP(=O)([O-])OP(=O)([O-])O[C@H]3O[C@H](C(=O)[O-])[C@@H](O)[C@H](O)[C@H]3O)[C@@H](O)[C@H]2O)C(=O)N1
- Rac-5,6-epoxy-retinoate (MNXM726412; biggM:CE2953), C20H27O3, charge -1, SMILES CC(C=CC12OC1(C)CCCC2(C)C)=CC=CC(C)=CC(=O)[O-]

The same reaction in each source database:
- VMH HMR_6686: UDP-D-glucuronate + 5,6-epoxy-13-cis-retinoate => UDP + rac-5,6-epoxy-retinoyl-beta-D-glucuronide
- VMH RE2146C: UDP-D-glucuronate + rac-5,6-epoxy-retinoate => UDP + rac-5,6-epoxy-retinoyl-beta-D-glucuronide
- VMH RE2146R: UDP-D-glucuronate + rac-5,6-epoxy-retinoate => UDP + rac-5,6-epoxy-retinoyl-beta-D-glucuronide
